Organism: Haemophilus influenzae (strain ATCC 51907 / DSM 11121 / KW20 / Rd)

Member: dTDP-glucose 4,6-dehydratase, gene rffG (HI_0873), UniProt P44914, EC 4.2.1.46
  dTDP-alpha-D-glucose = dTDP-4-dehydro-6-deoxy-alpha-D-glucose + H2O [RHEA:17221]
  Cofactors: NAD(+)
  Function: Catalyzes the dehydration of dTDP-D-glucose to form dTDP-6-deoxy-D-xylo-4-hexulose via a three-step process involving oxidation, dehydration and reduction.
  Evidence for the pathway: by similarity
Member: Undecaprenyl-phosphate alpha-N-acetylglucosaminyl 1-phosphate transferase, gene wecA (HI_1716), UniProt P45341, EC 2.7.8.33
  di-trans,octa-cis-undecaprenyl phosphate + UDP-N-acetyl-alpha-D-glucosamine = N-acetyl-alpha-D-glucosaminyl-di-trans,octa-cis-undecaprenyl diphosphate + UMP [RHEA:28090]
  Cofactors: Mg(2+), Mn(2+)
  Location: Cell inner membrane; Multi-pass membrane protein
  Function: Catalyzes the transfer of the GlcNAc-1-phosphate moiety from UDP-GlcNAc onto the carrier lipid undecaprenyl phosphate (C55-P), yielding GlcNAc-pyrophosphoryl-undecaprenyl (GlcNAc-PP-C55).
  Evidence for the pathway: by sequence model

Pathway: LPS O-antigen biosynthesis (bacterial outer membrane biogenesis) in Haemophilus influenzae (strain ATCC 51907 / DSM 11121 / KW20 / Rd).
